MNXR111670: 7-methyl-3-oxo-6-octenoyl-CoA:acetyl-CoA C-acyltransferase

Reaction: acetyl-CoA + 5-Methylhex-4-enoyl-CoA = 4 H(+) + CoA + 7-methyl-3-oxooct-6-enoyl-CoA
Mass and charge balanced.
Compounds:
- acetyl-CoA (MNXM1104266; chebi:57288), C23H34N7O17P3S, charge -4, SMILES CC(=O)SCCNC(=O)CCNC(=O)[C@H](O)C(C)(C)COP(=O)([O-])OP(=O)([O-])OC[C@H]1O[C@@H](N2C=NC3=C2N=CN=C3N)[C@H](O)[C@@H]1OP(=O)([O-])[O-]
- 5-Methylhex-4-enoyl-CoA (MNXM738155; keggC:C16470), C28H46N7O17P3S, charge 0, SMILES CC(C)=CCCC(=O)SCCNC(=O)CCNC(=O)[C@H](O)C(C)(C)COP(=O)(O)OP(=O)(O)OC[C@H]1O[C@@H](N2C=NC3=C2N=CN=C3N)[C@H](O)[C@@H]1OP(=O)(O)O
- H(+) (MNXM1; mnx:PROTON), H, charge 1, SMILES [H+]
- CoA (MNXM727276; chebi:57287), C21H32N7O16P3S, charge -4, SMILES CC(C)(COP(=O)([O-])OP(=O)([O-])OC[C@H]1O[C@@H](N2C=NC3=C2N=CN=C3N)[C@H](O)[C@@H]1OP(=O)([O-])[O-])[C@@H](O)C(=O)NCCC(=O)NCCS
- 7-methyl-3-oxooct-6-enoyl-CoA (MNXM733979; chebi:71410), C30H44N7O18P3S, charge -4, SMILES CC(C)=CCCC(=O)CC(=O)SCCNC(=O)CCNC(=O)[C@H](O)C(C)(C)COP(=O)([O-])OP(=O)([O-])OC[C@H]1O[C@@H](N2C=NC3=C2N=CN=C3N)[C@H](O)[C@@H]1OP(=O)([O-])[O-]
EC numbers: 2.3.1; 2.3.1.-; 2.3.1.16 (acetyl-CoA C-acyltransferase)

The same reaction in each source database:
- KEGG R08091 (7-methyl-3-oxo-6-octenoyl-CoA:acetyl-CoA C-acyltransferase): 7-Methyl-3-oxo-6-octenoyl-CoA + CoA <=> 5-Methylhex-4-enoyl-CoA + Acetyl-CoA
- MetaCyc RXN-11917 (7-methyl-3-oxo-6-octenoyl-CoA:acetyl-CoA C-acyltransferase; 7-methyl-3-oxo-6-octenoyl-CoA thiolase): 7-methyl-3-oxooct-6-enoyl-CoA + coenzyme A => 5-methylhex-4-enoyl-CoA + acetyl-CoA
- ModelSEED rxn07880 (7-methyl-3-oxo-6-octenoyl-CoA:acetyl-CoA C-acyltransferase; 7-methyl-3-oxo-6-octenoyl-CoA thiolase; R08091): CoA + 7-Methyl-3-oxo-6-octenoyl-CoA = Acetyl-CoA + 5-Methylhex-4-enoyl-CoA
